EC 3.5.1.104: peptidoglycan-N-acetylglucosamine deacetylase

Reaction catalysed:
- peptidoglycan-N-acetyl-D-glucosamine + H2O = peptidoglycan-D-glucosamine + acetate
Other names: N-acetylglucosamine deacetylase; peptidoglycan deacetylase; peptidoglycan GlcNAc deacetylase; peptidoglycan N-acetylglucosamine deacetylase
Comments:
- Modification of peptidoglycan by N-deacetylation is an important factor in virulence of Helicobacter pylori, Listeria monocytogenes and Streptococcus suis.
- The enzyme from Streptococcus pneumoniae is a metalloenzyme using a His-His-Asp zinc-binding triad with a nearby aspartic acid and histidine acting as the catalytic base and acid, respectively.
Class: Hydrolases (EC 3.-.-.-) > Acting on carbon-nitrogen bonds, other than peptide bonds (EC 3.5.-.-) > In linear amides (EC 3.5.1.-)
Cofactors recorded on its proteins: Zn(2+) (8), Co(2+) (3), Ni(2+) (1)

Swiss-Prot proteins (8 in 6 organisms):
- Bacillus cereus (strain ATCC 14579 / DSM 31 / CCUG 7414 / JCM 2152 / NBRC 15305 / NCIMB 9373 / NCTC 2599 / NRRL B-3711): BC_1960 (Q81EK9), BC_1974 (Q81EJ6), BC_3618 (Q81AF4)
- Listeria monocytogenes serotype 1/2a (strain 10403S): pgdA (A0A0H3GDH9)
- Listeria monocytogenes serotype 1/2a (strain EGD / Mackaness): pgdA (A0A3Q0NBH7)
- Listeria monocytogenes serovar 1/2a (strain ATCC BAA-679 / EGD-e): pgdA (Q8Y9V5)
- Streptococcus pneumoniae (strain ATCC BAA-255 / R6): pgdA (Q8DP63)
- Trichophyton mentagrophytes (strain ATCC MYA-4681 / CBS 112371) (Arthroderma benhamiae): ARB_03699 (D4B5F9)
